Organism: Homo sapiens
Type: enzyme
EC: 3.1.3.91, 3.1.3.5
Location: Cytoplasm (Potential)
General function: Involved in magnesium ion binding
Specific function: Can act both as nucleotidase and as phosphotransferase (By similarity).
Domains: UMPH-1 (PF05822)

Reactions:
A 5'-ribonucleotide + Water = a ribonucleoside + Phosphate (experimental data)

Associated metabolites:
Ergocalciferol; Water; Phosphate

Gene Ontology:
Biological process: nucleotide metabolic process
Cellular component: cytoplasm
Component: cell part; intracellular part; cytoplasm
Function: magnesium ion binding; ion binding; nucleotidase activity; cation binding; metal ion binding; hydrolase activity, acting on ester bonds; binding; catalytic activity; hydrolase activity; 5'-nucleotidase activity; phosphatase activity; phosphoric ester hydrolase activity
Molecular function: nucleotide binding; transferase activity; magnesium ion binding; 5'-nucleotidase activity

References:
PMID 15489334, PMID 19608861, PMID 16625196

Protein: Cytosolic 5'-nucleotidase III-like protein (gene NT5C3L, UniProt Q969T7, HMDBP09216); also called cN-III-like protein